# egfr
Organism: Homo sapiens
Source: Surfaceome, functional category of intercellular communication
Parent category: receptor

Members (4):
1. EGFR, ERBB2, ERBB3, ERBB4